# Melittin (gene MELT, UniProt P59261, HMDBP13935); also called MEL, MLT

Organism: Polistes hebraeus
Specific function: Main toxin of bee venom with strong hemolytic activity and antimicrobial activity. It has enhancing effects on bee venom phospholipase A2 activity. This amphipathic toxin binds to negatively charged membrane surface and forms pore by inserting into lipid bilayers inducing the leakage of ions and molecules and the enhancement of permeability that ultimately leads to cell lysis. It acts as a voltage-gated pore with higher selectivity for anions over cations. The ion conductance has been shown to be voltage-dependent. Self-association of melittin in membranes is promoted by high ionic strength, but not by the presence of negatively charged lipids. In vivo, intradermal injection into healthy human volunteers produce sharp pain sensation and an inflammatory response. It produces pain by activating primary nociceptor cells directly and indirectly due to its ability to activate plasma membrane phospholipase A2 and its pore-forming activity.
Domains: Melittin (PF01372)

## Gene Ontology
Biological process: ion transport; hemolysis in other organism
Cellular component: extracellular region; pore complex; other organism cell membrane
Molecular function: protein kinase inhibitor activity; toxin activity; porin activity

## References
PMID 12939801